MNXR202043: reaction in the MetaNetX namespace

Reaction: UDP + malvidin 3-O-beta-D-galactoside + H(+) = UDP-alpha-D-galactose + malvidin
Mass and charge balanced.

The same reaction in each source database:
- Rhea 74131: malvidin + UDP-alpha-D-galactose = malvidin 3-O-beta-D-galactoside + UDP + H(+)
